Disease: CHIME syndrome
KEGG disease H01487
Also called: Coloboma, congenital heart disease, ichthyosiform dermatosis, mental retardation, and ear anomalies syndrome; Zunich neuroectodermal syndrome
Category: Inherited metabolic disorder

CHIME syndrome (coloboma, congenital heart disease, ichthyosiform dermatosis, mental retardation, and ear anomalies syndrome), also known as Zunich neuroectodermal syndrome, is an autosomal recessive disorder characterized by colobomas of the eye, heart defects, ichthyosiform dermatosis, mental retardation, and ear defects, including conductive hearing loss. Homozygous and compound heterozygous mutations in PIGL lead to this disorder.

## Genes
  PIGL (phosphatidylinositol glycan anchor biosynthesis class L)

## Pathways
  Glycosylphosphatidylinositol (GPI)-anchor biosynthesis (hsa00563)

## Networks
  GPI-anchor biosynthesis (nt06018)

## Parent group
  Inherited glycosylphosphatidylinositol deficiencies

## Classification
  Human diseases in ICD-11 classification > 05 Endocrine, nutritional or metabolic diseases > Metabolic disorders > Inborn errors of metabolism > 5C54  Inborn errors of glycosylation or other specified protein modification
  Pathway-based classification of diseases > Glycan/glycoprotein metabolism > nt06018  GPI-anchor biosynthesis

## Cross-references
  ICD-11: 5C54
  MeSH: C536729
  OMIM: 280000

## References
  Ng BG et al. Mutations in the glycosylphosphatidylinositol gene PIGL cause CHIME syndrome. Am J Hum Genet 90:685-8 (2012) doi:10.1016/j.ajhg.2012.02.010
  Tinschert S et al. Zunich neuroectodermal syndrome: migratory ichthyosiform dermatosis, colobomas, and other abnormalities. Pediatr Dermatol 13:363-71 (1996) PMID:8893234
